Enzyme: pre-mycofactocin synthase
EC 1.4.3.26
Class: Oxidoreductases > Acting on the CH-NH2 group of donors > With oxygen as acceptor
Systematic name: 3-amino-5-[(4-hydroxyphenyl)methyl]-4,4-dimethylpyrrolidin-2-one:oxygen oxidoreductase
Also called: mftD (gene name)

Reaction
- 3-amino-5-[(4-hydroxyphenyl)methyl]-4,4-dimethylpyrrolidin-2-one + O2 + H2O = 5-[(4-hydroxyphenyl)methyl]-4,4-dimethylpyrrolidine-2,3-dione + NH3 + H2O2 (overall reaction)
- (1a) 3-amino-5-[(4-hydroxyphenyl)methyl]-4,4-dimethylpyrrolidin-2-one + O2 = 5-[(4-hydroxyphenyl)methyl]-3-imino-4,4-dimethylpyrrolidin-2-one + H2O2
- (1b) 5-[(4-hydroxyphenyl)methyl]-3-imino-4,4-dimethylpyrrolidin-2-one + H2O = 5-[(4-hydroxyphenyl)methyl]-4,4-dimethylpyrrolidine-2,3-dione + NH3 (spontaneous)

Reactions in KEGG
- 3-Amino-5-[(4-hydroxyphenyl)methyl]-4,4-dimethylpyrrolidin-2-one + Oxygen + H2O <=> 5-[(4-Hydroxyphenyl)methyl]-4,4-dimethylpyrrolidine-2,3-dione + Ammonia + Hydrogen peroxide (R12684)
- 3-Amino-5-[(4-hydroxyphenyl)methyl]-4,4-dimethylpyrrolidin-2-one + Oxygen <=> 5-[(4-Hydroxyphenyl)methyl]-3-imino-4,4-dimethylpyrrolidin-2-one + Hydrogen peroxide (R12685)
- 5-[(4-Hydroxyphenyl)methyl]-3-imino-4,4-dimethylpyrrolidin-2-one + H2O <=> 5-[(4-Hydroxyphenyl)methyl]-4,4-dimethylpyrrolidine-2,3-dione + Ammonia (R12686)

Substrates
- 3-amino-5-[(4-hydroxyphenyl)methyl]-4,4-dimethylpyrrolidin-2-one; O2; H2O; 5-[(4-hydroxyphenyl)methyl]-3-imino-4,4-dimethylpyrrolidin-2-one

Products
- 5-[(4-hydroxyphenyl)methyl]-4,4-dimethylpyrrolidine-2,3-dione; NH3; H2O2; 5-[(4-hydroxyphenyl)methyl]-3-imino-4,4-dimethylpyrrolidin-2-one

Comment
- A flavoprotein (FMN). The enzyme participates in the biosynthesis of the enzyme cofactor mycofactocin. The enzyme uses oxygen as an electron source to oxidize a C-N bond, followed by spontaneous exchange with water to form an alpha-keto moiety on the resulting molecule.

Orthologs
- pre-mycofactocin synthase (mftD, K24693)

History
- EC 1.4.3.26 created 2020

References
- Ayikpoe RS and Latham JA. MftD Catalyzes the Formation of a Biologically Active Redox Center in the Biosynthesis of the Ribosomally Synthesized and Post-translationally Modified Redox Cofactor Mycofactocin. J Am Chem Soc 141:13582-13591 (2019) PMID:31381312
